Lipoprotein biosynthesis (signal peptide cleavage) in Pseudoalteromonas atlantica (strain T6c / ATCC BAA-1087)

Class: Protein modification

Member: Lipoprotein signal peptidase, gene lspA (Patl_3177), UniProt Q15R05, EC 3.4.23.36
  Release of signal peptides from bacterial membrane prolipoproteins. Hydrolyzes -Xaa-Yaa-Zaa-|-(S,diacylglyceryl)Cys-, in which Xaa is hydrophobic (preferably Leu), and Yaa (Ala or Ser) and Zaa (Gly or Ala) have small, neutral side chains.
  Location: Cell inner membrane; Multi-pass membrane protein
  Function: This protein specifically catalyzes the removal of signal peptides from prolipoproteins.
  Evidence for the pathway: by sequence model
